Acebutolol Drug Metabolism Action Pathway (SMP0143612, PW145280)

Organism: Homo sapiens
Category: Drug Action

Compounds and other labels in the diagram:
Acebutolol